Reaction: 5 CO2 (MNXM13) + 12 NADP(+) (MNXM5) + myristoyl-[acyl-carrier protein] (MNXM728548) + 5 ACP (MNXM740696) + 6 H2O (WATER) = acetoacetyl-[acp] (MNXM727386) + 5 Malonyl-acyl-carrierprotein- (MNXM731940) + 12 NADPH (MNXM738702)
Not balanced or not checked.
Compounds:
- CO2 (MNXM13; chebi:16526), CO2, charge 0, SMILES O=C=O
- NADP(+) (MNXM5; chebi:58349), C21H25N7O17P3, charge -3, SMILES NC(=O)C1=CC=C[N+]([C@@H]2O[C@H](COP(=O)([O-])OP(=O)([O-])OC[C@H]3O[C@@H](N4C=NC5=C4N=CN=C5N)[C@H](OP(=O)([O-])[O-])[C@@H]3O)[C@@H](O)[C@H]2O)=C1
- myristoyl-[acyl-carrier protein] (MNXM728548; chebi:50651), C14H27OS*, charge 0, SMILES [*]SC(=O)CCCCCCCCCCCCC
- ACP (MNXM740696; seedM:cpd11493)
- H2O (WATER; mnx:WATER), H2O, charge 0, SMILES [H]O[H]
- acetoacetyl-[acp] (MNXM727386; chebi:2393), C4H5O2S*, charge 0, SMILES [*]SC(=O)CC(C)=O
- Malonyl-acyl-carrierprotein- (MNXM731940; seedM:cpd11492)
- NADPH (MNXM738702; chebi:57783), C21H26N7O17P3, charge -4, SMILES NC(=O)C1=CN([C@@H]2O[C@H](COP(=O)([O-])OP(=O)([O-])OC[C@H]3O[C@@H](N4C=NC5=C4N=CN=C5N)[C@H](OP(=O)([O-])[O-])[C@@H]3O)[C@@H](O)[C@H]2O)C=CC1

The same reaction in each source database:
- ModelSEED: 12 NADPH + 12 H+ + Acetoacetyl-ACP + 5 Malonyl-acyl-carrierprotein- = 6 H2O + 12 NADP + 5 CO2 + Myristoyl-ACP + 5 ACP

Names: Fatty acid biosynthesis (n-C14:0); C140SN; Fattyacidbiosynthesis-n-C14-0

Source identifiers: ModelSEED rxn10097
MetaNetX MNXR136179
